Relations of Homo sapiens PLEKHG3 in Comparative Toxicogenomics Database, through Pathway Commons
Pathway Commons computed the links between genes from records about chemicals. Many just mean that two genes share a chemical or a treatment in the cited papers.

PLEKHG3 has its state changed by ADIPOQ [PMID 19081562, 27156127]; AKR1C3 [PMID 19010312, 20036328, 27156127]; BMP15 [PMID 22366471, 27156127]; BMP2 [PMID 23313114, 27156127]; CGA [PMID 19501113, 20378682, 22451503, 27156127]; CGB3 [PMID 8263139, 18191855, 19368227, 20130263, 22429990, 22461451 and 2 more]; CGB5 [PMID 8263139, 18191855, 19368227, 20130263, 22429990, 22461451 and 2 more]; CGB8 [PMID 8263139, 18191855, 19368227, 20130263, 22429990, 22461451 and 2 more]; COMT [PMID 15288375, 27156127]; CYP19A1 [PMID 9435150, 16024248, 16030167, 16054388, 16569475, 21259292 and 4 more]; CYP1A1 [PMID 27156127, 31374317]; CYP2C19 [PMID 9714305, 27156127]; ESR1 [PMID 16061840, 27156127]; ESRRA [PMID 20351196, 27156127]; FGF8 [PMID 27156127]; FGF9 [PMID 22798350, 27156127]; FSHB [PMID 8263139, 17028438, 18535249, 19081562, 19501113, 22067323 and 12 more]; GDF9 [PMID 22366471, 27156127]; HSD17B1 [PMID 16054388, 18855374, 27156127]; HSD17B12 [PMID 16166196, 17280614, 17641292, 27156127]; HSD17B2 [PMID 16054388, 27156127]; HSD17B4 [PMID 16054388, 27156127]; HSD17B7 [PMID 16054388, 27156127]; IGF1 [PMID 17656051, 19081562, 21239528, 21315524, 22798350, 23152920 and 2 more]; IGF2 [PMID 24055520, 27156127].
PLEKHG3 has its state changed by LHB [PMID 8263139, 19394185, 23433069, 27156127]; NAMPT [PMID 23315983, 27156127]; PRL [PMID 2943108, 12650681, 27156127]; SULT1E1 [PMID 27156127]; TGFB1 [PMID 18635743, 27156127]; TNF [PMID 16030167, 27156127].
PLEKHG3 is affected by 17beta-estradiol [PMID 20823114, 27156127]; 2,3,7,8-tetrachlorodibenzodioxine [PMID 19933214, 26238291, 26290441, 33956508]; 2-methylcholine [PMID 21179406]; Arsenic [PMID 18414638, 25304211]; CGP 52608 [PMID 28238834]; Copper [PMID 20971185]; FR900359 [PMID 37730182]; N(alpha)-methyl-L-tryptophan [PMID 31054353]; acrylamide [PMID 32763439]; aflatoxin B1 [PMID 30157460]; aristolochic acid A [PMID 33212167]; avobenzone [PMID 31016361]; benzo[a]pyrene [PMID 26238291, 27901495]; bisphenol A [PMID 31601247]; bucladesine [PMID 20823114]; butan-1-ol [PMID 29432896]; caffeine [PMID 35688186]; copper(II) sulfate [PMID 19549813]; coumarin [PMID 35688186]; cytarabine [PMID 21198554]; dexamethasone [PMID 25047013]; doxorubicin [PMID 29803840]; entinostat [PMID 27188386]; ethanol [PMID 29432896]; medroxyprogesterone acetate [PMID 20823114].
PLEKHG3 is affected by paracetamol [PMID 21420995, 33387578]; phenobarbital [PMID 19159669]; rotenone [PMID 29955902]; sunitinib [PMID 31533062]; temozolomide [PMID 31758290]; trichostatin A [PMID 28542535]; triclosan [PMID 30510588]; urethane [PMID 28818685]; valproic acid [PMID 17963808, 25979313].
PLEKHG3 is in a complex with ESR1; RORA.